Ear10 (MGI:MGI:1890464)
Organism: Mus musculus
Type: Gene Ontology causal activity model

Annotated activities:
- Ear10 has RNA nuclease activity [PMID 11331942]